Regulated entity: Histone H2B
Type: protein family
Organism: Homo sapiens
Identifier: SIGNOR-PF68
Members: H2BE1, H2BC12, H2BC11, H2BW2, H2BC17, H2BC3, H2BS1, H2BC5, H2BC4, H2BC21, H2BC18, H2BC20P, H2BW1, H2BU1, H2BC9, H2BC1, H2BC15, H2BC14, H2BC13

Curated causal relations that act on it:
SLBP (Histone RNA hairpin-binding protein) increases the expression of Histone H2B (protein family) by translation regulation.
  Evidence (PMID 19155325; Homo sapiens, U2-OS cell): Synthesis of mature histone mRNA requires only a single processing reaction: an endonucleolytic cleavage between a conserved stem-loop and a purine-rich downstream element to form the 3' end. The stem-loop binding protein (SLBP) is required for processing, and following processing, histone mRNA is transported to the cytoplasm, where SLBP participates in translation of the histone mRNA We used radiolabeled probes generated by PCR targeting the open reading frame (ORF) to detect histones H2A, H2B, H3, H4, and H1 and used 7SK snRNA as a loading control (Fig. 2A). The abundance of histone H2A, H2B, H3, and H4 mRNAs is reduced to 37% to 70% of control levels in the SLBP knockdown cells when compared to the C2 control.

MSL acetyltransferase (complex: MSL1, MSL3, KAT8, MSL2) down-regulates the activity of Histone H2B (protein family) by monoubiquitination.
  Evidence (PMID 21726816; Homo sapiens, HeLa cell): MSL1/2 ubiquitylates histone H2B on K 34. Importantly, only mono-ubiquitylation of H2B by MSL1/2 was detected in cells (data not shown), suggesting that MSL1/2, like RNF20/RNF40, was mainly a mono-ubiquitylase under physiological conditions.the MOF-MSL complex functions to promote both H4 K16ac and H2B K34ub. H2B K34ub, in turn, promotes H2B K120ub, H3 K4me3 and K79me2 to facilitate transcription elongation.

ARID1B (AT-rich interactive domain-containing protein 1B) down-regulates the activity of Histone H2B (protein family) by ubiquitination.
  Evidence (PMID 20086098; in vitro): The immunopurified BAF250b E3 ubiquitin ligase was found to target histone H2B at lysine 120 for monoubiquitination in vitro.

BAF250b E3 ligase (complex: RBX1, CUL2, ELOC, ARID1B) down-regulates the activity of Histone H2B (protein family) by ubiquitination.
  Evidence (PMID 20086098; Homo sapiens, HeLa cell): In the present work, we show that BAF250 associates with elongin C (Elo C), cullin 2 (Cul2), and Roc1 to form an E3 ubiquitin ligase. BAF250 forms an E3 ubiquitin ligase with Elo B/C, Cul2, and Roc1 that targets histone H2B. H2B-Ub has been shown to be required for transcriptional activation in vitro